Reaction: H2 (MNXM1108018) + Menaquinone (MNXM97071) = Menaquinol (MNXM736184)
Mass and charge balanced.
Compounds:
- H2 (MNXM1108018; chebi:18276), H2, charge 0, SMILES [H][H]
- Menaquinone (MNXM97071; keggC:C00828), C21H24O2, charge 0, SMILES CC(C)=CCC/C(C)=C/CC1=C(C)C(=O)C2=CC=CC=C2C1=O
- Menaquinol (MNXM736184; keggC:C05819), C21H26O2, charge 0, SMILES CC(C)=CCC/C(C)=C/CC1=C(O)C2=CC=CC=C2C(O)=C1C

The same reaction in each source database:
- KEGG: Menaquinone + Hydrogen <=> Menaquinol

Names: hydrogen:quinone oxidoreductase
EC numbers: 1.12.5.1 (hydrogen:quinone oxidoreductase)
Source identifiers: KEGG R02965
MetaNetX MNXR143497
